Reaction pathway for hydroxyl radical attack of guanine to form 8-hydroxyguanine and 2,6-diamino-4-hydroxy-5-formamidopyrimidine [adapted from Ref
Oxidative DNA damage in mild cognitive impairment and late-stage Alzheimer's disease. Mark A. Lovell, et al. Nucleic Acids Res. 2007 Dec;35(22):7497-7504. PMC2190704, F1

Reaction pathway for hydroxyl radical attack of guanine to form 8-hydroxyguanine and 2,6-diamino-4-hydroxy-5-formamidopyrimidine [adapted from Ref. ()].
